UMP biosynthesis via salvage pathway in Bacillus licheniformis (strain ATCC 14580 / DSM 13 / JCM 2505 / CCUG 7422 / NBRC 12200 / NCIMB 9375 / NCTC 10341 / NRRL NRS-1264 / Gibson 46)

Class: Pyrimidine metabolism

Sub-pathway: UMP from uracil
Step 1 of 1: Uracil phosphoribosyltransferase, gene upp (BLi03934), UniProt Q65DW6, EC 2.4.2.9
  UMP + diphosphate = 5-phospho-alpha-D-ribose 1-diphosphate + uracil [RHEA:13017]
  Cofactors: Mg(2+)
  Regulation: Allosterically activated by GTP.
  Function: Catalyzes the conversion of uracil and 5-phospho-alpha-D-ribose 1-diphosphate (PRPP) to UMP and diphosphate.
  Evidence for the pathway: by sequence model

Sub-pathway: UMP from uridine
Step 1 of 1: Uridine kinase, gene udk (BLi02861), UniProt Q65GT3, EC 2.7.1.48
  uridine + ATP = UMP + ADP + H(+) [RHEA:16825]
  cytidine + ATP = CMP + ADP + H(+) [RHEA:24674]
  Location: Cytoplasm
  Evidence for the pathway: by sequence model
